Category: Neuroblastoma
Organism: Homo sapiens
Source: DisGeNet, disease

Members (45):
- ABCB1, ALK, ARID1A, ARID1B, ATRX, AURKA, BARD1, BCHE, CDKN2A, CHD5, CHD6, CHEK2, DBH, DOCK8, ESR1, GNAS, HACE1, HGF, HRAS, IFNB1, KIF1B, KRAS, LIN28B, LMO1, MET, MT-CO2, MYC, MYCN, NME1, NNAT, NRAS, NTRK1, NTRK2, PHOX2B, PINK1, PTGS2, PTPN11, PTPN14, RASSF5, SEMA3B, TERT, TH, TNFSF10, TOP2A, YAP1